Organism: Photobacterium profundum (strain SS9)

Sub-pathway: GMP from XMP (L-Gln route)
Step 1 of 1: GMP synthase [glutamine-hydrolyzing], gene guaA (PBPRA0781), UniProt Q6LU31, EC 6.3.5.2
  XMP + L-glutamine + ATP + H2O = GMP + L-glutamate + AMP + diphosphate + 2 H(+) [RHEA:11680]
  Evidence for the pathway: by sequence model

Pathway: GMP biosynthesis (purine metabolism) in Photobacterium profundum (strain SS9).
